A lipid-related gene of Danio rerio (LIPID MAPS Proteome Database).

EC Number: 1.11.1.20
Catalytic Activity: Thioredoxin + prostaglandin H(2) = thioredoxin disulfide + prostaglandin F(2-alpha).
Function: Catalyzes the reduction of prostaglandin-ethanolamide H(2) (prostamide H(2)) to prostamide F(2alpha) with NADPH as proton donor. Also able to reduce prostaglandin H(2) to prostaglandin F(2alpha) (By similarity). {ECO:0000250}.
Similarity: Belongs to the peroxiredoxin-like FAM213 family. Prostamide/prostaglandin F synthase subfamily. {ECO:0000305}.
Subcellular Location: Cytoplasm, cytosol {ECO:0000250}.
KEGG pathways: Arachidonic acid metabolism; Metabolic pathways
GO function: oxidoreductase activity, acting on the CH-OH group of donors, NAD or NADP as acceptor (ISS)
GO process: prostaglandin biosynthetic process (ISS)
GO component: cytoplasm (IEA)
Domains: Thioredoxin-like fold

This is fam213b, family with sequence similarity 213, member B (Danio rerio).